Tranylcypromine
Rattus norvegicus, Comparative Toxicogenomics Database, MeSH D014191

Tranylcypromine results in increased expression of mRNA:
- Bdnf, Creb1, Ntrk2 (PMID 8601816)
- Arc (PMID 14580947)

Tranylcypromine results in decreased expression of mRNA:
- Egr1, Fos (PMID 7612155)

Tranylcypromine results in increased activity of protein:
- Cyp1a1 (PMID 39580082)

Interactions in context:
- Tranylcypromine inhibits the reaction [1-Methyl-4-phenylpyridinium results in increased expression of BAX protein] (PMID 19135049)
- Tranylcypromine inhibits the reaction [1-Methyl-4-phenylpyridinium results in decreased expression of BCL2 protein] (PMID 19135049)
- Tranylcypromine inhibits the reaction [1-Methyl-4-phenylpyridinium results in increased activity of CASP3 protein] (PMID 19135049)
- Tranylcypromine inhibits the reaction [Diclofenac results in increased expression of HMOX1 mRNA] (PMID 12763371)

Effects on cell and tissue processes:
- Tranylcypromine inhibits the reaction [1-Methyl-4-phenylpyridinium results in increased apoptotic DNA fragmentation], in PC12 Cells (PMID 19135049)
- Tranylcypromine inhibits the reaction [1-Methyl-4-phenylpyridinium results in increased cell death], in PC12 Cells (PMID 19135049)
- Tranylcypromine inhibits the reaction [Rotenone results in increased cell death], in PC12 Cells (PMID 19135049)
- Tranylcypromine inhibits the reaction [1-Methyl-4-phenylpyridinium affects regulation of mitochondrial membrane potential], in PC12 Cells (PMID 19135049)
- Tranylcypromine inhibits the reaction [1-Methyl-4-phenylpyridinium results in increased response to oxidative stress], in PC12 Cells (PMID 19135049)
- Tranylcypromine results in decreased xenobiotic metabolic process, in Hepatocytes, Cells, Cultured (PMID 12763371)
- [Tranylcypromine results in decreased xenobiotic metabolic process] which results in decreased chemical synthesis of 4'-hydroxydiclofenac, in Hepatocytes, Cells, Cultured (PMID 12763371)
- [Tranylcypromine results in decreased xenobiotic metabolic process] which results in decreased chemical synthesis of Diclofenac metabolite, in Hepatocytes, Cells, Cultured (PMID 12763371)
- [Tranylcypromine results in decreased xenobiotic metabolic process] which results in decreased oxidation of Diclofenac, in Hepatocytes, Cells, Cultured (PMID 12763371)
